a 2-all-trans-polyprenylphenol (cpd43480) in ModelSEED biochemistry

Formed in:
- H+ + a 4-hydroxy-3-all-trans-polyprenylbenzoate <=> CO2 + a 2-all-trans-polyprenylphenol (rxn51421)
Consumed in:
- NADPH + O2 + H+ + a 2-all-trans-polyprenylphenol <=> H2O + NADP + a 3-(all-trans-polyprenyl)benzene-1,2-diol (rxn53988)